# yjbEFGH

Organism: Escherichia coli K-12 MG1655
Source: RegulonDB 14.5
Location: 4235906-4239730, forward strand
Promoter sequences: the transcription start is the capital letter

Genes in order:
1. yjbE (b4026): uncharacterized protein YjbE
2. yjbF (b4027): lipoprotein YjbF
3. yjbG (b4028): capsule biosynthesis GfcC family protein YjbG
4. yjbH (b4029): putative lipoprotein YjbH

Transcription units:
- yjbE, from promoter yjbEp1 (sigma70), start -48 from yjbE, sequence catcgctaattccccgcgccgtaattcgcatgctttagttgtgtatactcgatcccgcccGaaatgtttttgggtaaatct; activated by IHF, RcsAB; ends at a mapped terminator. Strong evidence, PMID 17379715.
- yjbF, yjbG, yjbH. Weak evidence.
- yjbE, yjbF, yjbG, yjbH, from promoter yjbEp1 (sigma70), start -48 from yjbE, sequence catcgctaattccccgcgccgtaattcgcatgctttagttgtgtatactcgatcccgcccGaaatgtttttgggtaaatct; activated by IHF, RcsAB. Confirmed evidence, PMID 17379715, 14651646, 15184550, 12024246, 15716429, 17957352, 23421615.
- yjbE, yjbF, yjbG, yjbH, from promoter yjbEp2 (sigma70), start -34 from yjbE, sequence cgcgccgtaattcgcatgctttagttgtgtatactcgatcccgcccgaaatgtttttgggTaaatctccattcattcaatg. Confirmed evidence, PMID 17379715, 23421615.
